Type: synthetic organic, approved drug

Targets:
OX1 receptor [HCRTR1] (agonist; pEC50 5.1; human; PMID 39242684)
OX2 receptor [HCRTR2] (agonist, selective; pEC50 8.6; human; PMID 39242684)

Ligand: oveporexton